Module: Cap binding complex
KEGG module M00399
Type: Structural complex
This entry has been withdrawn from the current release.

## Required orthologs, block by block
(1) complex of nuclear cap-binding protein subunit 1 (NCBP1, CBP80, K12882) + nuclear cap-binding protein subunit 2 (NCBP2, CBP20, K12883) Genes: human NCBP1, NCBP2, NCBP2L; budding yeast STO1, CBC2; Arabidopsis ABH1, CBP20.

## Logical definition
K12882+K12883
